A lipid-related gene of Danio rerio (LIPID MAPS Proteome Database).

EC Number: 3.1.3.16
Catalytic Activity: [a protein]-serine/threonine phosphate + H(2)O = [a protein]-serine/threonine + phosphate.
Function: Serine/threonine protein phosphatase that may dephosphorylate and activate lipins. Lipins are phosphatidate phosphatases that catalyze the conversion of phosphatidic acid to diacylglycerol and control the metabolism of fatty acids at differents levels. May indirectly modulate the lipid composition of nuclear and/or endoplasmic reticulum membranes and be required for proper nuclear membrane morphology and/or dynamics. May also indirectly regulate the production of lipid droplets and triacylglycerol. May antagonize BMP signaling (By similarity). {ECO:0000250}.
Similarity: Belongs to the dullard family. {ECO:0000305}.
Similarity: Contains 1 FCP1 homology domain. {ECO:0000255 PROSITE- ProRule:PRU00336}.
Subcellular Location: Endoplasmic reticulum membrane {ECO:0000250}; Single-pass membrane protein {ECO:0000250}. Nucleus membrane {ECO:0000250}; Single-pass membrane protein {ECO:0000250}.
GO function: protein serine/threonine phosphatase activity (ISS)
GO process: nuclear envelope organization (ISS); positive regulation of triglyceride biosynthetic process (ISS); protein dephosphorylation (ISS)
GO component: cytoplasm (ISS); endoplasmic reticulum membrane (ISS); integral component of membrane (IEA); Nem1-Spo7 phosphatase complex (ISS); nuclear envelope (ISS); nuclear membrane (ISS)
Domains: Dullard phosphatase domain, eukaryotic; HAD-like domain; NLI interacting factor

This is ctdnep1b, CTD nuclear envelope phosphatase 1b (Danio rerio).